Curated chemical-gene interactions, Comparative Toxicogenomics Database
Organism: Oryctolagus cuniculus

Interactions in context:
- the compound inhibits the reaction [ABCG2 protein results in increased secretion of bisbenzimide ethoxide trihydrochloride] (PMID 27288731)

Compound: dimethomorph (MeSH C076154)
